Acetate transporter in Arabidopsis thaliana
Subsystem of OptFlux repository model AraGEM, a genome-scale metabolic model of Arabidopsis thaliana. It holds 1 reaction.

- Acetate_c [cytosol] <-> Acetate_m [mitochondrion]. TCM18, no gene assigned.